Diethylstilbestrol
Chlorocebus aethiops, Comparative Toxicogenomics Database, MeSH D004054

Effects on cell and tissue processes:
- Diethylstilbestrol affects ATP metabolic process, in COS Cells (PMID 32949729)
- [Diethylstilbestrol affects ATP metabolic process] which results in decreased abundance of Adenosine Triphosphate, in COS Cells (PMID 32949729)
- Diethylstilbestrol results in increased negative regulation of cell population proliferation, in COS Cells (PMID 32949729)
